EC 2.1.1.142: cycloartenol 24-C-methyltransferase (BRENDA) (part 2 of 2)
Reaction: S-adenosyl-L-methionine + Cycloartenol = S-adenosyl-L-homocysteine + (24R)-24-methylcycloart-25-en-3beta-ol

Neelakandan, A.K.; Song, Z.; Wang, J.; Richards, M.H.; Wu, X.; Valliyodan, B.; Nguyen, H.T.; Nes, W.D. Cloning, functional expression and phylogenetic analysis of plant sterol 24C-methyltransferases involved in sitosterol biosynthesis (2009), Phytochemistry, 70, 1982-1998.
Organisms: Glycine max
Protein: SMT2-2 (D2D5G4), Q43445 (isoform SMT2-1; SMT2-2 (D2D5G4): isoform SMT2-2)
Substrates and products: 24(28)-methylene lophenol + S-adenosyl-L-methionine -> ?; 24(28)-methylene lophenol + S-adenosyl-L-methionine -> 24(28)Z-ethylidene lophenol + S-adenosyl-L-homocysteine; cycloartenol + S-adenosyl-L-methionine -> 24-methylenecycloartanol + S-adenosyl-L-homocysteine; cycloartenol + S-adenosyl-L-methionine -> 24-methylenecycloartanol + S-adenosyl-L-homocysteine (64% of the effectiveness with 24(28)-methylene lophenol); cycloartenol + S-adenosyl-L-methionine -> 24(28)-methylene cycloartanol + S-adenosyl-L-homocysteine (optimal substrate for SMT1); ergosta-7,24(28)-dienol + S-adenosyl-L-methionine -> ? + S-adenosyl-L-homocysteine (fecosterol and ergosta-7,24(28)-dienol which lack C4-and C14-methyl groups in the nucleus are catalyzed equally effectively by SMT2-2 as the natural substrate 24(28)-methylene lophenol); fecosterol + S-adenosyl-L-methionine -> ? + S-adenosyl-L-homocysteine (fecosterol and ergosta-7,24(28)-dienol which lack C4-and C14-methyl groups in the nucleus are catalyzed equally effectively by SMT2-2 as the natural substrate 24(28)-methylene lophenol); lanosterol + S-adenosyl-L-methionine -> ? + S-adenosyl-L-homocysteine; zymosterol + S-adenosyl-L-methionine -> fecosterol + S-adenosyl-L-homocysteine
Cofactors: S-adenosyl-L-methionine
Inhibitors (-): 24(28)-methylene cycloartanol (competitive); 25-azacycloartanol (non-competitive); 25-azacyloartenol; sitosterol (competitive)
Ki: 0.00001 mM for 25-azacycloartanol (substrate cycloartenol); 0.00002 mM for 25-azacycloartanol (substrate 24(28)-methylene lophenol); 0.00004 mM for 25-azacyloartenol; 0.00009 mM for 24(28)-methylene cycloartanol; 0.0001 mM for sitosterol; 0.077 mM for 24(28)-methylene cycloartanol (substrate cycloartenol); 0.1 mM for sitosterol (substrate cycloartenol); 0.116 mM for 24(28)-methylene cycloartanol (substrate 24(28)-methylene lophenol); 0.154 mM for sitosterol (substrate 24(28)-methylene lophenol)
KM: 0.024 mM for Cycloartenol; 0.028 mM for 24(28)methylene lophenol; 0.03 mM for Cycloartenol; 0.03 mM for 24(28)-methylene lophenol
kcat: 0.01 s-1 for Cycloartenol; 0.013 s-1 for 24(28)methylene lophenol
Source tissue: leaf; leaf (young leaf)
Subunits: x * 40397, calculated; tetramer (4 * 40340, calculated, 4 * 40000, SDS-PAGE)
Molecular weight: 40000 Da (4 * 40340, calculated, 4 * 40000, SDS-PAGE); 40340 Da (4 * 40340, calculated, 4 * 40000, SDS-PAGE); 40397 Da (x * 40397, calculated); 160000 Da (gel filtration)
pH optimum: 7.5
pI: 6.3 (calculated); 6.5 (calculated)
Cloning: expression in Escherichia coli
Purification: isoform SMT2-2 is purified to homogeneity by column chromatography, gel filtration
Names used: SMT1; sterol 24C-methyltransferases; zymosterol-24(25)-methyltransferase

Pereira, M.; Song, Z.; Santos-Silva, L.K.; Richards, M.H.; Nguyen, T.T.; Liu, J.; de Almeida Soares, C.M.; da Silva Cruz, A.H.; Ganapathy, K.; Nes, W.D. Cloning, mechanistic and functional analysis of a fungal sterol C24-methyltransferase implicated in brassicasterol biosynthesis (2010), Biochim. Biophys. Acta, 1801, 1163-1174.
Organisms: Paracoccidioides brasiliensis, Paracoccidioides brasiliensis Pb0, ATCC MYA-826
Protein: gene PbSMT [Paracoccidioides brasiliensis, Paracoccidioides brasiliensis Pb0, ATCC MYA-826]
Natural substrates and products: GC-MS analysis shows that the fungus synthesizes 12 compounds of which lanosterol, ergosterol and brassicasterol make up approximately 80% of the sterol mixture [Paracoccidioides brasiliensis, Paracoccidioides brasiliensis Pb0, ATCC MYA-826]; S-adenosyl-L-methionine + cycloartenol -> S-adenosyl-L-homocysteine + (24R)-24-methylcycloart-25-en-3beta-ol [Paracoccidioides brasiliensis, Paracoccidioides brasiliensis Pb0, ATCC MYA-826]; S-adenosyl-L-methionine + lanosterol -> S-adenosyl-L-homocysteine + 24(28)-methylene-24,25-dihydro-lanosterol (PbSMT synthesizes a single product, eburicol 24(28)-methylene-24,25-dihydro-lanosterol, from lanosterol; product: i.e. eburicol) [Paracoccidioides brasiliensis, Paracoccidioides brasiliensis Pb0, ATCC MYA-826]
Substrates and products: SMT recognition of lanosterol and cycloartenol versus zymosterol is the C3-OH group, whose orientation in the A-ring and hydrogen bonding ability can affect productive binding of the acceptor molecule. The recombinant enzyme expressed in Escherichia coli possesess a substrate specificity for lanosterol and generates a single exocyclic methylene product. Regiospecific conversion of the pro-Z methyl group of the DELTA24(25)-substrate to the pro-R isopropyl methyl group of the product and the migration of H24 to C25 on the Re-face of the original substrate double bond undergoing C24-methylation, NMR and mass spectrometric analysis, overview. No activity with 24(28)-methylenelophenol, fecosterol, or eburicol [Paracoccidioides brasiliensis, Paracoccidioides brasiliensis Pb0, ATCC MYA-826]; S-adenosyl-L-methionine + 14-methylzymosterol -> ? [Paracoccidioides brasiliensis]; S-adenosyl-L-methionine + 26,27-dehydrolanosterol -> ? (Formation of a reversibly bound enzymesubstrate complex, followed by catalysis to an intermediate that can be converted to a methyl product or the intermediate can be intercepted through covalent modification and hence irreversible inhibition, lanosterol or 26,27-dehydrolanosterol can lead to distinct intermediates that convert to methylated sterol products) [Paracoccidioides brasiliensis]; S-adenosyl-L-methionine + 31-norlanosterol -> ? [Paracoccidioides brasiliensis]; S-adenosyl-L-methionine + lanosterol -> S-adenosyl-L-homocysteine + 24(28)-methylene-24,25-dihydro-lanosterol (PbSMT catalysis of the sterol acceptor lead to a C24-methyl product in which the 1,2-hydride migration of C24 to C25 occurs specifically from the Re-face of the original substrate double bond undergoing transalkylation; product: i.e. eburicol) [Paracoccidioides brasiliensis, Paracoccidioides brasiliensis Pb0, ATCC MYA-826]
Cofactors: S-adenosyl-L-methionine [Paracoccidioides brasiliensis]
Inhibitors (-): 25-azalanosterol (substrate analogue, competitive-type inhibitor, a potent inhibitor of cell growth promoting lanosterol accumulation and 24-alkyl sterol depletion) [Paracoccidioides brasiliensis]; 26,27-dehydrolanosterol (substrate analogue, competitive-type inhibitor, pseudofirst-order, time-dependent inactivation of the PbSMT. Formation of a reversibly bound enzyme-substrate complex, followed by catalysis to an intermediate that can be converted to a methyl product or the intermediate can be intercepted through covalent modification and hence irreversible inhibition, lanosterol or 26,27-dehydrolanosterol can lead to distinct intermediates that convert to methylated sterol products) [Paracoccidioides brasiliensis]
Ki: inhibition kinetics, overview [Paracoccidioides brasiliensis]; 0.000014 mM for 25-azalanosterol (pH 7.5, 30°C, recombinant wild-type enzyme) [Paracoccidioides brasiliensis]; 0.054 mM for 26,27-dehydrolanosterol (pH 7.5, 30°C, recombinant wild-type enzyme) [Paracoccidioides brasiliensis]
IC50: 0.00003 mM for 25-azalanosterol (pH 7.5, 30°C, recombinant wild-type enzyme) [Paracoccidioides brasiliensis]
KM: steady-state kinetics and thermodynamics of wild-type and mutant enzymes, overview [Paracoccidioides brasiliensis]; 0.038 mM for lanosterol (pH 7.5, 30°C, recombinant wild-type enzyme) [Paracoccidioides brasiliensis]
kcat: 0.0023 s-1 for lanosterol (pH 7.5, 30°C, recombinant wild-type enzyme) [Paracoccidioides brasiliensis]
Function: evolution (due to differences in its overall amino acid composition and substrate-dependent partitioning pathways, Paracoccidiodes brasiliensis SMT has to be grouped into a fourth and new class of SMT) [Paracoccidioides brasiliensis]; metabolism (the enzyme is involved in the first metabolic step in the 24-alkyl sterol synthetic pathway of Paracoccidiodes brasiliensis involves the C24-methylation of lanosterol. PbSMT cannot perform the second alkylation step, consistent with the absence of sterols 24(28)-methylenelophenol, fecosterol or eburicol in wild-type cells. Alternate pathways and mechanisms for the conversion of ?24(25)-containing sterol side chains to methylated product, detailed overview) [Paracoccidioides brasiliensis]; residue Tyr88 in the native protein can contribute to stabilization of the active-site topography [Paracoccidioides brasiliensis]
Variants: Y81F (site-directed mutagenesis, the mutation causes a preferential change in affinity for DELTA24-sterols that affords alter partitioning in the direction of 24-ethyl(idene) product formation) [Paracoccidioides brasiliensis]; Y81L (site-directed mutagenesis, the mutation causes a preferential change in affinity for DELTA24-sterols that affords alter partitioning in the direction of 24-ethyl(idene) product formation) [Paracoccidioides brasiliensis]; Y88F (site-directed mutagenesis, the mutation causes a 10% loss in activity compared to the wild-type enzyme) [Paracoccidioides brasiliensis]; Y88L (site-directed mutagenesis, the mutation causes a 50% loss in activity compared to the wild-type enzyme) [Paracoccidioides brasiliensis]
Subunits: x * 42502, sequence calculation [Paracoccidioides brasiliensis]
Molecular weight: 42502 Da (x * 42502, sequence calculation) [Paracoccidioides brasiliensis]
pH optimum: 7.5-8 [Paracoccidioides brasiliensis]
pH range: 6.5-9 (half-maximal activities at pH 6.5 and pH 9.0) [Paracoccidioides brasiliensis]
Temperature optimum: 30 °C (assay at) [Paracoccidioides brasiliensis]
Cloning: gene PbSMT, DNA and amino acid sequence determination and analysis, phylogenetic analysis, overexpression of soluble His-tagged wild-type and mutant enzymes in Escherichia coli strains BL21(DE3) and BL21(C43) [Paracoccidioides brasiliensis]
Names used: SMT [Paracoccidioides brasiliensis]; sterol C24-methyltransferase [Paracoccidioides brasiliensis]

Neelakandan, A.K.; Nguyen, H.T.; Kumar, R.; Tran, L.S.; Guttikonda, S.K.; Quach, T.N.; Aldrich, D.L.; Nes, W.D.; Nguyen, H.T. Molecular characterization and functional analysis of Glycine max sterol methyl transferase 2 genes involved in plant membrane sterol biosynthesis (2010), Plant Mol. Biol., 74, 503-518.
Organisms: Arabidopsis thaliana, Glycine max
Function: malfunction (the SMT2 genes of soybean (SMT2-1 and SMT2-2) are shown to complement the SMT deficient cvp1 mutant Arabidopsis plants) [Arabidopsis thaliana]; malfunction (transgenic Arabidopsis seeds expressing GmSMT1 or GmSMT2 show modifications in the ratio of 24-methyl to 24-ethyl sterol in the direction of sitosterol formation) [Glycine max]
Expression: transcriptional regulation of soybean SMT2 genes is influenced by environmental conditions to some extent: analysis of transcript abundance by qRT-PCR reveals that both the genes SMT2-1 and SMT2-2 are down-regulated after dehydration and markedly induced under cold conditions. ABA treatment elicits an increase in transcript levels for both the genes. A reduction in expression is associated with the salinity treatment for both the genes [Glycine max]
Names used: SMT2-1 [Glycine max]; sterol C24-methyltransferase [Glycine max, Arabidopsis thaliana]

Carland, F.; Fujioka, S.; Nelson, T. The sterol methyltransferases SMT1, SMT2, and SMT3 influence Arabidopsis development through nonbrassinosteroid products (2010), Plant Physiol., 153, 741-756.
Organisms: Arabidopsis thaliana
Function: malfunction (Deficiency of SMT2 in the cvp1 mutant results in moderate developmental defects, including aberrant cotyledon vein patterning, serrated floral organs, and reduced stature, but plants are viable, suggesting that SMT3 activity can substitute for the loss of SMT2. The overexpression of SMT3 complements the cotyledon venation pattern defects of cvp1 (SMT2) mutants); malfunction (smt3 single mutants appear wild type, cvp1 smt3 double mutants show enhanced defects relative to cvp1 mutants, such as discontinuous cotyledon vein pattern, and produce novel phenotypes, including defective root growth, loss of apical dominance, sterility, and homeotic floral transformations. Antisense smt3 plants did not display a phenotype, suggesting that SMT3 and SMT2 are functionally redundant)
Names used: SMT-2; SMT-3

Patkar, P.; Haubrich, B.A.; Qi, M.; Nguyen, T.T.; Thomas, C.D.; Nes, W.D. C-24-methylation of 26-fluorocycloartenols by recombinant sterol C-24-methyltransferase from soybean: evidence for channel switching and its phylogenetic implications (2013), Biochem. J., 456, 253-262.
Organisms: Glycine max
Natural substrates and products: S-adenosyl-L-methionine + cycloartenol -> S-adenosyl-L-homocysteine + 24(28)-methylenecycloartanol
Substrates and products: (3beta,13alpha,17alpha)-3-fluorolanost-8,24-diene + S-adenosyl-L-methionine -> (3beta,13alpha,17alpha)-3-fluoro-24-methylidenelanost-8-ene + S-adenosyl-L-homocysteine (product: conversion into a single 24(28)-methylene product); 26-difluorocycloartenol + S-adenosyl-L-methionine -> 26-difluoro-25-hydroxy-24-methylcycloartanol + S-adenosyl-L-homocysteine (product: products are 26-difluorocyclolaudenol (monol), 26-difluoro-24(28)-methylenecycloartanol (monol) and 26-difluoro-25-hydroxy-24-methylcycloartanol (diol) distributed in a ratio of 6:4:90 at approximately 1% yield); 26-fluorocycloartenol + S-adenosyl-L-methionine -> ? + S-adenosyl-L-homocysteine (reaction affords a bound intermediate that converts in favour of the DELTA25(27)-olefin product via the cyclolaudenol cation formed initially during the C-24-methylation reaction; product: hydrolysis of the product gives 26-fluoro-25-hydroxy-24-methylcycloartanol); 26-homocycloartenol + S-adenosyl-L-methionine -> 24-methylene-26-homocycloartenol + S-adenosyl-L-homocysteine (product: single product); cycloartenol + S-adenosyl-L-methionine -> 24-methylenecycloartanol + S-adenosyl-L-homocysteine (product: single product); achieving the cyclolaudenyl cation intermediate by electrophilic alkylation of cycloartenol is significant to the overall reaction rate. The evolution of variant sterol C-24-methylation patterns is driven by competing reaction channels that have switched in algae from formation of primarily DELTA25(27) products that convert into ergosterol to, in land plants, formation of DELTA24(28) products that convert into sitosterol; S-adenosyl-L-methionine + 26-difluorocycloartenol -> ?; S-adenosyl-L-methionine + 26-fluorocycloartenol -> ?; S-adenosyl-L-methionine + lanosterol -> ?
Inhibitors (-): 26-difluorocycloartenol (competitive inhibitor); 26-fluorocycloartenol (competitive inhibitor)
Ki: 0.071 mM for 26-fluorocycloartenol (pH 7.5, 35°C); 0.071 mM for 26-fluorocycloartenol (at 35°C in phosphate buffer at pH 8.0); 0.093 mM for 26-difluorocycloartenol (pH 7.5, 35°C); 0.093 mM for 26-difluorocycloartenol (at 35°C in phosphate buffer at pH 8.0)
KM: 0.031 mM for Cycloartenol (pH 7.5, 35°C); 0.031 mM for Cycloartenol (at 35°C in phosphate buffer at pH 8.0); 0.036 mM for 26-fluorocycloartenol (pH 7.5, 35°C); 0.036 mM for 26-fluorocycloartenol (at 35°C in phosphate buffer at pH 8.0); 0.044 mM for 26-difluorocycloartenol (pH 7.5, 35°C); 0.044 mM for 26-difluorocycloartenol (at 35°C in phosphate buffer at pH 8.0)
Cloning: expressed in Escherichia coli
Purification: Q-Sepharose column chromatography
Names used: 24-SMT; C-24-methyltransferase; SMT1; sterol C-24-methyltransferase

Neelakandan, A.; Chamala, S.; Valliyodan, B.; Nes, W.; Nguyen, H. Metabolic engineering of soybean affords improved phytosterol seed traits (2012), Plant Biotechnol. J., 10, 12-19.
Organisms: Glycine max
Protein: Q43445
Natural substrates and products: S-adenosyl-L-methionine + cycloartenol -> S-adenosyl-L-homocysteine + 24(28)-methylenecycloartanol
Source tissue: seed
Names used: SMT1 (isoform); SMT2 (isoform); sterol methyltransferase

Kaneshiro, E.; Johnston, L.; Nkinin, S.; Romero, B.; Giner, J. Sterols of Saccharomyces cerevisiae erg6 knockout mutant expressing the Pneumocystis carinii S-adenosylmethionine sterol C-24 methyltransferase (SAM SMT) (2015), J. Eukaryot. Microbiol., 62, 298-306 .
Organisms: Pneumocystis carinii, Pneumocystis carinii B80
Protein: erg6 (Q96WX4) (enzyme catalyzes both the reactions of EC 2.1.1.41 and EC 2.1.1.142) [Pneumocystis carinii, Pneumocystis carinii B80]
Substrates and products: S-adenosyl-L-methionine + lanosterol -> S-adenosyl-L-homocysteine + 24(28)-methylene-24,25-dihydro-lanosterol [Pneumocystis carinii, Pneumocystis carinii B80]
Function: physiological function (enzyme transfers either one or two methyl groups to the C-24 position of the sterol side chain producing both C28 and C29 24-alkylsterols in approximately the same proportions. Expression of SAM:SMT in a Saccharomyces cerevisiae Erg6 mutant restores its ability to produce ergosterol as the major sterol, and also results in low levels of C29 sterols such as pneumocysterol) [Pneumocystis carinii]
Subunits: x * 43000, SDS-PAGE [Pneumocystis carinii]
Names used: Erg6 [Pneumocystis carinii]; SAM:SMT [Pneumocystis carinii]

Guan, H.; Zhao, Y.; Su, P.; Tong, Y.; Liu, Y.; Hu, T.; Zhang, Y.; Zhang, X.; Li, J.; Wu, X.; Huang, L.; Gao, W. Molecular cloning and functional identification of sterol C24-methyltransferase gene from Tripterygium wilfordii (2017), Acta Pharm. Sin. B, 7, 603-609 .
Organisms: Tripterygium wilfordii
Protein: A0A2U7MCR4
Substrates and products: S-adenosyl-L-methionine + cycloartenol -> S-adenosyl-L-homocysteine + cyclolaudenol
Expression: up-regulated (expression of SMT1 is highly up-regulated in cell suspension cultures treated with methyl jasmonate)
Source tissue: leaf; phellem (highest expression level); phloem; stem; xylem
Subunits: x * 38620, calculated from sequence, x * 80000, SDS-PAGE of recombinant protein including MBP-tag
pI: 6.1 (calculated from sequence)
Cloning: expression in Escherichia coli
Names used: SMT1; sterol C24-methyltransferase

Guan, H.Y.; Su, P.; Zhao, Y.J.; Zhang, X.N.; Dai, Z.B.; Guo, J.; Tong, Y.R.; Liu, Y.J.; Hu, T.Y.; Yin, Y.; Gao, L.H.; Gao, W.; Huang, L.Q. Cloning and functional analysis of two sterol-C24-methyltransferase 1 (SMT1) genes from Paris polyphylla (2018), J. Asian Nat. Prod. Res., 20, 595-604 .
Organisms: Paris polyphylla
Protein: A0A2R2UK37
Substrates and products: S-adenosyl-L-methionine + cycloartenol -> S-adenosyl-L-homocysteine + 24-methylenecycloartanol
Names used: SMT1

Haubrich, B.; Collins, E.; Howard, A.; Wang, Q.; Snell, W.; Miller, M.; Thomas, C.; Pleasant, S.; Nes, W. Characterization, mutagenesis and mechanistic analysis of an ancient algal sterol C24-methyltransferase Implications for understanding sterol evolution in the green lineage (2015), Phytochemistry, 113, 64-72 .
Organisms: Chlamydomonas reinhardtii
Protein: CHLRE_12g500500v5 (A8IJ34)
Substrates and products: enzyme catalyzes both the reactions of EC 2.1.1.142, cycloartenol 24-C-methyltransferase and EC 2.1.1.143, 24-methylenesterol C-methyltransferase. SMT1 catalyzes a sterol methylation pathway by the algal Delta25(27)-olefin route, where methylation proceeds by a conserved SN2 reaction and deprotonation proceeds from the pro-Z methyl group on lanosterol corresponding to C27; S-adenosyl-L-methionine + 24(28)-methylene cycloartenol -> S-adenosyl-L-homocysteine + 24(28)-ethylidene cycloartenol; S-adenosyl-L-methionine + 24(28)-methylene lophenol -> S-adenosyl-L-homocysteine + 24(28)-ethylidene lophenol; S-adenosyl-L-methionine + cycloartenol -> S-adenosyl-L-homocysteine + cyclolaudenol + 24(28)-methylene cycloartanol; S-adenosyl-L-methionine + lanosterol -> S-adenosyl-L-homocysteine + 24beta-methyl lanosta-8,25(27)-enol + 24(28)-methylene lanosterol; S-adenosyl-L-methionine + obtusifoliol -> S-adenosyl-L-homocysteine + ?; S-adenosyl-L-methionine + zymosterol -> S-adenosyl-L-homocysteine + fecosterol
KM: 0.018 mM for 24(28)-methylene cycloartenol (pH 7.5, 30°C); 0.02 mM for obtusifoliol (pH 7.5, 30°C); 0.022 mM for 24(28)-methylene lophenol (pH 7.5, 30°C); 0.024 mM for lanosterol (pH 7.5, 30°C); 0.025 mM for Cycloartenol (pH 7.5, 30°C)
pH optimum: 7-8
Temperature optimum: 30-35 °C
Cloning: expression in Escherichia coli
Names used: SMT1

Zhou, W.; Debnath, A.; Jennings, G.; Hahn, H.; Vanderloop, B.; Chaudhuri, M.; Nes, W.; Podust, L. Enzymatic chokepoints and synergistic drug targets in the sterol biosynthesis pathway of Naegleria fowleri (2018), PLoS Pathog., 14, e1007245 .
Organisms: Naegleria fowleri
Substrates and products: S-adenosyl-L-methionine + cholesta-5,7,24-trienol -> S-adenosyl-L-homocysteine + ?; S-adenosyl-L-methionine + cholesta-7,24-dienol -> S-adenosyl-L-homocysteine + ?; S-adenosyl-L-methionine + desmosterol -> S-adenosyl-L-homocysteine + ?; S-adenosyl-L-methionine + zymosterol -> S-adenosyl-L-homocysteine + fecosterol
Names used: Erg6; SMT

Atsumi, G.; Kagaya, U.; Tabayashi, N.; Matsumura, T. Analysis of the mechanisms regulating the expression of isoprenoid biosynthesis genes in hydroponically-grown Nicotiana benthamiana plants using virus-induced gene silencing (2018), Sci. Rep., 8, 14804 .
Organisms: Nicotiana benthamiana
Application: analysis (in hydroponically-grown Nicotiana benthamiana, using a virus-induced gene silencing system, the transcript levels of 3-hydroxy-3-methylglutaryl-CoA reductase 1 (HMGR1), cycloartenol synthase 1 (CAS1), sterol side chain reductase 2 (SSR2) and S-adenosyl-L-Met-dependent C-24 sterol methyltransferase 1 (SMT1) have been reduced in leaf, stem and root tissues in approximately 2 weeks)